A KEGG ortholog group

[Reactions catalysed]
* Pyridoxamine + Pyruvate <=> Pyridoxal + L-Alanine (R01712)

[Pathways]
* Vitamin B6 metabolism (map00750)
* Microbial metabolism in diverse environments (map01120)

[Functional classification]
* Enzymes > 2. Transferases > 2.6  Transferring nitrogenous groups > 2.6.1  Transaminases > 2.6.1.30  this ortholog

The ortholog described above: pyridoxamine---pyruvate transaminase
KEGG ortholog K18608
Symbol: ppaT
EC: 2.6.1.30

[Cross-references]
* COG: COG0075
* GO: 0047300

[References]
* Yoshikane Y et al. Molecular cloning, expression and characterization of pyridoxamine-pyruvate aminotransferase. Biochem J 396:499-507 (2006) doi:10.1042/BJ20060078
